# GPER1-KISS1R complex

Organism: Homo sapiens
Source: CORUM
Cell line: GT1-7 cells
Purification: bioluminescence resonance energy transfer; fluorescent resonance energy transfer
Reference: PMID 33539880

Kisspeptin receptor (Kiss1R) is an important receptor that plays central regulatory roles in reproduction by regulating hormone release in the hypothalamus. G protein-coupled estrogen receptor (GPER) was identified as one interaction partner of Kiss1R. Kiss1R/GPER heterocomplex formation significantly reduced Kiss1R-mediated signaling. GPER did not directly antagonize Kiss1R conformational changes upon ligand binding, but it rather reduced the cell surface expression of Kiss1R (PMID: 33539880).

Subunits (2):
- KISS1R (KISS1 receptor): KiSS-1 receptor
- GPER1 (G protein-coupled estrogen receptor 1): G-protein coupled estrogen receptor 1

Functions: G protein-coupled receptor signaling pathway
